Receptor: Adam11
Organism: Mus musculus
Protein name: Disintegrin and metalloproteinase domain-containing protein 11

Ligands in cell-cell communication lists:
Lgi1 (Leucine-rich glioma-inactivated protein 1): listed by ConnectomeDB2025; PMID 18974846
Lgi2 (Leucine-rich repeat LGI family member 2): listed by ConnectomeDB2025; inferred from the human pair; PMID 20220021
Lgi4 (Leucine-rich repeat LGI family member 4): listed by ConnectomeDB2025; PMID 18974846, 20220021